Pathway figure: Tau signaling cascade in LPA induced neurite retraction in differentiated Neuro2a cells
Paper: PMC3887612
Automatic matches of the figure's words to Homo sapiens gene names (unchecked): LPA, RHOA, RHO
